# Phellamurin
KEGG compound C09808
Also called: 8-Prenyldihydrokaempferol 7-glucoside

Properties
Formula: C26H30O11
Exact mass: 518.1788
Mol weight: 518.51

Classification
Lipids > PK  Polyketides > PK12 Flavonoids > PK1214 Flavanones
Phytochemical compounds > Flavonoids > Flavonoids > Dihyroflavonols
Glycosides > O-glycosides > Flavonoid glycosides > Flavanones

Cross-references
CAS: 52589-11-4
PubChem: 11996
KNApSAcK: C00000989
NIKKAJI: J53.046H
